# Amphotericin B (JP19/USP/INN)
KEGG drug D00203
Also called: Ambisome (TN); Amphotec (TN); Fungizone (TN)

Properties:
Formula: C47H73NO17
Exact mass: 923.4879
Mol weight: 924.08
Type: PK
Source: Streptomyces nodosus
Sequence: 0 Mak  1 Mtk  2 Mtd  3 Mad  4 Mad  5 Mad  6 Mad  7 Mad  8 Mad 9 Mak  10 Mak  11 Mtk  12 Man  13 Mak  14 Mak  15 Mae  16 Mak 17 Mak  18 Man

Efficacy:
Antibiotic, Antifungal, Cell membrane function inhibitor

Diseases:
Visceral leishmaniasis
Aspergillosis
Cryptococcosis
North American blastomycosis
Systemic candidiasis
Coccidioidomycosis
Histoplasmosis
Zygomycosis
Mucormycosis
Sporotrichosis

Targets:
Ergosterol

Classification:
Anatomical Therapeutic Chemical (ATC) classification > A ALIMENTARY TRACT AND METABOLISM > A01 STOMATOLOGICAL PREPARATIONS > A01A STOMATOLOGICAL PREPARATIONS > A01AB Antiinfectives and antiseptics for local oral treatment > A01AB04 Amphotericin B
Anatomical Therapeutic Chemical (ATC) classification > A ALIMENTARY TRACT AND METABOLISM > A07 ANTIDIARRHEALS, INTESTINAL ANTIINFLAMMATORY/ANTIINFECTIVE AGENTS > A07A INTESTINAL ANTIINFECTIVES > A07AA Antibiotics > A07AA07 Amphotericin B
Anatomical Therapeutic Chemical (ATC) classification > G GENITO URINARY SYSTEM AND SEX HORMONES > G01 GYNECOLOGICAL ANTIINFECTIVES AND ANTISEPTICS > G01A ANTIINFECTIVES AND ANTISEPTICS, EXCL. COMBINATIONS WITH CORTICOSTEROIDS > G01AA Antibiotics > G01AA03 Amphotericin B
Anatomical Therapeutic Chemical (ATC) classification > J ANTIINFECTIVES FOR SYSTEMIC USE > J02 ANTIMYCOTICS FOR SYSTEMIC USE > J02A ANTIMYCOTICS FOR SYSTEMIC USE > J02AA Antibiotics > J02AA01 Amphotericin B
USP drug classification > Antifungals > Amphotericin B
Therapeutic category of drugs in Japan > 6  Agents against pathologic organisms and parasites > 61  Antibiotics > 617  Acting mainly on mold > 6173  Amphotericin B
Antimicrobials > Antifungals > Cell membrane function inhibitor > Polyene macrolide
Antimicrobials abbreviations > Antifungals > Cell membrane function inhibitor > Polyene macrolide
Drugs listed in the Japanese Pharmacopoeia > Chemicals

Comment:
Polyene
Same as: C06573
Therapeutic category: 6173
ATC code: A01AB04 A07AA07 G01AA03 J02AA01
Product: D00203<JP/US>

Cross-references:
CAS: 1397-89-3
PubChem: 7847271
ChEBI: 2682
PDB-CCD: 4UH[PDBj]
LigandBox: D00203
J-GLOBAL: J3.666H
